Reaction: H2O + Loracarbef <-> Substituted beta-amino acid (SABIO-RK)
MetaNetX Reaction: MNXR134115

Moraxella catarrhalis: beta-lactamase (EC 3.5.2.6), bla (Q49095). Source: Characterization of cell-bound papain-soluble beta-lactamases in BRO-1 and BRO-2 producing strains of Moraxella (Branhamella) catarrhalis and Moraxella nonliquefaciens (PMID 1396750).
  H2O + Loracarbef => Substituted beta-amino acid; rate law Michaelis-Menten; pH 7, 30 °C; kcat/Km(Loracarbef) 2.5e+06 M^-1 s^-1, kcat 95 s^-1, Km(Loracarbef) 3.8e-05 M, concentration(Loracarbef) 1.9e-05 to 0.00019 M
Moraxella catarrhalis: beta-lactamase (EC 3.5.2.6), bla (Q59514). Source: Characterization of cell-bound papain-soluble beta-lactamases in BRO-1 and BRO-2 producing strains of Moraxella (Branhamella) catarrhalis and Moraxella nonliquefaciens (PMID 1396750).
  H2O + Loracarbef => Substituted beta-amino acid; rate law Michaelis-Menten; pH 7, 30 °C; kcat/Km(Loracarbef) 1.6e+06 M^-1 s^-1, Km(Loracarbef) 5e-05 M, concentration(Loracarbef) 2.5e-05 to 0.00025 M, kcat 79 s^-1